# ATP8A1-CDC50B P4-ATPase complex
Type: complex
Organism: Homo sapiens
Identifier: SIGNOR-C670
Members: TMEM30B, ATP8A1

Targets:
1. ATP8A1-CDC50B P4-ATPase complex (complex) up-regulates Phospholipid_translocation (phenotype) (indirect). PMID 30509129